Gene regulatory network (GRN) inferred for members from the NRF2 pathway
Dose and Time Dependencies in Stress Pathway Responses during Chemical Exposure: Novel Insights from Gene Regulatory Networks. Terezinha M. Souza, et al. Front Genet. 2017;8:142. PMC5649202, FIGURE 3

Gene regulatory network (GRN) inferred for members from the NRF2 pathway. Red-colored edges: interactions predicted for carcinogenic group; Blue-colored edges: interactions predicted for drug-induced liver injury (DILI) group. Cluster in the upper section indicate starting nodes, while clusters in the lower section are comprised of target genes specific to each chemical group.

Possible Homo sapiens genes, matched automatically to the figure's text: RXRA, ABCA3, SLC51A, TGFBR2, SLC2A4, PDHX, TGFBR1, TGFBR3
